D-Galactose <=> D-Tagatose
KEGG reaction R13545

Equation
D-Galactose <=> D-Tagatose

Compounds
D-Galactose (C00124, C6H12O6)
D-Tagatose (C00795, C6H12O6)

Pathways
Galactose metabolism (map00052)
Metabolic pathways (map01100)

Enzymes
L-arabinose isomerase (EC 5.3.1.4)

Orthologs
L-arabinose isomerase (araA, K01804): E. coli araA

Comment
L-arabinose isomerase

References
Bober JR and Nair NU. Galactose to tagatose isomerization at moderate temperatures with high conversion  and productivity. Nat Commun 10:4548 (2019) PMID:31591402
